Characterised fungal biosynthetic genes: erinacine A (FunBGCs)

Organism: Hericium erinaceus

Genes, in cluster order
- eriC (ARE72240.1; 511 aa, +): cytochrome P450 monooxygenase EriC

References: PMID 28371074